Arpc2: innate immunity interactions
Curated in InnateDB. Organism: Mus musculus.

Cttn physically associates with Arpc2 (physical association). pull down, brain, PMID 11018051